Rocuronium Drug Metabolism Action Pathway (PW144840)

Organism: Homo sapiens
Category: Drug Action

Compounds and other labels in the diagram:
Rocuronium